MNXR167960: reaction in the MetaNetX namespace

Reaction: 1-hexadecanoyl-sn-glycero-3-phosphocholine + H(+) + butanoate = 1-hexadecanoyl-2-butanoyl-sn-glycero-3-phosphocholine + H2O
Mass and charge balanced.
Compounds:
- 1-hexadecanoyl-sn-glycero-3-phosphocholine (MNXM1107742; chebi:72998), C24H50NO7P, charge 0, SMILES CCCCCCCCCCCCCCCC(=O)OC[C@@H](O)COP(=O)([O-])OCC[N+](C)(C)C
- H(+) (MNXM1; mnx:PROTON), H, charge 1, SMILES [H+]
- butanoate (MNXM458; chebi:17968), C4H7O2, charge -1, SMILES CCCC(=O)[O-]
- 1-hexadecanoyl-2-butanoyl-sn-glycero-3-phosphocholine (MNXM69354; chebi:77832), C28H56NO8P, charge 0, SMILES CCCCCCCCCCCCCCCC(=O)OC[C@H](COP(=O)([O-])OCC[N+](C)(C)C)OC(=O)CCC
- H2O (WATER; mnx:WATER), H2O, charge 0, SMILES [H]O[H]

The same reaction in each source database:
- Rhea 41195: 1-hexadecanoyl-2-butanoyl-sn-glycero-3-phosphocholine + H2O = butanoate + 1-hexadecanoyl-sn-glycero-3-phosphocholine + H(+)
